Proton-coupled folate transporter (gene SLC46A1, UniProt Q96NT5, HMDBP03060, locus 17q11.2); also called G21, Heme carrier protein 1, PCFT/HCP1, Solute carrier family 46 member 1

Organism: Homo sapiens
Type: transporter
Location: Cytoplasm; Multi-pass membrane protein; Apical cell membrane
General function: Involved in transmembrane transport
Specific function: Has been shown to act both as an intestinal proton- coupled high-affinity folate transporter and as an intestinal heme transporter which mediates heme uptake from the gut lumen into duodenal epithelial cells. The iron is then released from heme and may be transported into the bloodstream. Dietary heme iron is an important nutritional source of iron. Shows a higher affinity for folate than heme
Domains: MFS_1 (PF07690)

Associated metabolites
Heme; Fe2+; Folic acid (PMID 17475902, 17616776); Methotrexate (PMID 17475902); Sulfasalazine (PMID 17475902)

Pathways
Folate malabsorption, hereditary (SMP00724); Methotrexate Action Pathway (SMP00432); Methylenetetrahydrofolate Reductase Deficiency (MTHFRD) (SMP00543); One carbon pool by folate (map00670)

Gene Ontology
Component: cell part; membrane
Function: transporter activity
Process: establishment of localization; transport; transmembrane transport

References
PMID 19159218, PMID 14702039, PMID 15489334, PMID 18669648, PMID 18691976, PMID 17974005, PMID 19007248, PMID 16143108, PMID 17129779, PMID 17156779, PMID 17446347, PMID 17335806, PMID 17475902, PMID 18559978